EMC9
Organism: Homo sapiens
Identifier: Q9Y3B6
Protein name: ER membrane protein complex subunit 9

Regulation collected from pathway and interaction resources:
MYC (Myc proto-oncogene protein) regulates transcription of EMC9 [ENCODE-proximal, HTRIdb; PMID 18414489]
Binding partners, no direction known: EMC2 [HINT, HPRD, HuRI, IntAct; PMID 22119785, 32439656, 32459176, 33961781, 35271311, 16189514, 25416956, 32296183]

Intercellular roles and location: intracellular